Pathway figure: Microscopic mechanisms of chronic kidney disease-induced cerebral microbleeds are locally relevant
Paper: Chronic kidney disease as a catalyst for cerebral microbleeds: understanding the underlying mechanisms and treatment approaches. Jia Yang, et al. Front Med (Lausanne). 2025;12(NA). PMC12238016, F2

Caption: The microscopic mechanisms of chronic kidney disease-induced cerebral microbleeds are locally relevant. The development of hypertension is accompanied by the development of chronic kidney disease, and when dietary, environmental, or other stimulus signals such as accumulation of uremic toxins are transmitted to the brain to activate the sympathetic nerves, the persistent activation of microglia and neuroinflammation occurring promotes the development of hypertension, and disruption of the blood–brain barrier. Elevated blood pressure also activates the RAAS system, and hyperperfusion promotes cerebrovascular damage. Immune cells are released into the gut and kidneys, destroying gut flora and PH, and immune substances end up in the renal circulation. When vitamin D deficiency, oxidative stress will further promote the release of inflammatory factors, part of the inflammatory response can also be achieved through the NF-κB signaling pathway, a large number of inflammatory factors to promote increased permeability of the brain barrier, damage to the vascular endothelium, accelerated the formation of CMBs (By Figdraw.)
